EC 5.4.4.7: hydroperoxy icosatetraenoate isomerase

Other names: epidermal lipoxygenase-3
Class: Isomerases (EC 5.-.-.-) > Intramolecular transferases (EC 5.4.-.-) > Transferring hydroxy groups (EC 5.4.4.-)
Reaction catalysed:
- a hydroperoxyeicosatetraenoate = a hydroxy-epoxy-eicosatetraenoate
Rhea reactions: (8S)-hydroperoxy-(5Z,9E,11Z,14Z)-eicosatetraenoate = (10R)-hydroxy-(8S,9S)-epoxy-(5Z,11Z,14Z)-eicosatrienoate (RHEA:37931); (12R)-hydroperoxy-(5Z,8Z,10E,14Z)-eicosatetraenoate = (8R)-hydroxy-(11R,12R)-epoxy-(5Z,9E,14Z)-eicosatrienoate (RHEA:37939); (12S)-hydroperoxy-(5Z,8Z,10E,14Z)-eicosatetraenoate = (10R)-hydroxy-(11S,12S)-epoxy-(5Z,8Z,14Z)-eicosatrienoate (RHEA:37951); (12S)-hydroperoxy-(5Z,8Z,10E,14Z)-eicosatetraenoate = (8R)-hydroxy-(11S,12S)-epoxy-(5Z,9E,14Z)-eicosatrienoate (RHEA:37955); (15S)-hydroperoxy-(5Z,8Z,11Z,13E)-eicosatetraenoate = (13R)-hydroxy-(14S,15S)-epoxy-(5Z,8Z,11Z)-eicosatrienoate (RHEA:37959); a hydroperoxyeicosatetraenoate = a hydroxy-epoxy-eicosatetraenoate (RHEA:55560)
Comments:
- The enzyme from mammals accepts a range of hydroperoxy icosatetraenoates producing one or several different hydroxy epoxy icosatrienoates.
- The human enzyme has highest activity with (12R)-HPETE producing (5Z,8R,9E,11R,12R,14Z)-8-hydroxy-11,12-epoxyicosa-5,9,14-trienoate, followed by (12S)-HPETE producing (5Z,8Z,10R,11S,12S,14Z)-10-hydroxy-11,12-epoxyicosa-5,8,14-trienoate and (5Z,8R,9E,11S,12S,14Z)-8-hydroxy-11,12-epoxyicosa-5,9,14-trienoate.
- The mouse enzyme has highest activity with (8S)-HPETE, producing (5Z,8S,9S,10R,11Z,14Z)-10-hydroxy-8,9-epoxyicosa-5,11,14-trienoate.
- The enzymes also have the activity of EC 4.2.1.152.
Cofactors recorded on its proteins: Fe cation (3), heme (1)
Pathways recorded on its proteins:
- Lipid metabolism; hydroperoxy eicosatetraenoic acid biosynthesis (3)
- Lipid metabolism; sphingolipid metabolism (3)
- Lipid metabolism; arachidonate metabolism (1)

Swiss-Prot proteins (4 in 3 organisms):
- Homo sapiens (Human): CYP2J2 (P51589), ALOXE3 (Q9BYJ1)
- Mus musculus (Mouse): Aloxe3 (Q9WV07)
- Rattus norvegicus (Rat): Aloxe3 (D3ZKX9)
